Curated chemical-gene interactions, Comparative Toxicogenomics Database
Organism: Mus musculus

The compound results in decreased activity of protein:
- Pnoc (PMID 10490918)

The compound results in decreased expression of mRNA:
- Thrsp (PMID 10357836)

Interactions in context:
- lonidamine inhibits the reaction [[myelin oligodendrocyte glycoprotein (35-55) co-treated with Freund's Adjuvant co-treated with the compound co-treated with betadex] results in increased expression of CASP1 protein] (PMID 36577999)
- [myelin oligodendrocyte glycoprotein (35-55) co-treated with Freund's Adjuvant co-treated with the compound co-treated with betadex] results in increased expression of CASP1 protein (PMID 36577999)
- the compound inhibits the reaction [arachidonyl-2-chloroethylamide results in increased expression of CCL4 mRNA] (PMID 29033935)
- the compound inhibits the reaction [arachidonyl-2-chloroethylamide results in increased expression of CD86 mRNA] (PMID 29033935)
- the compound inhibits the reaction [bisphenol A results in increased phosphorylation of and results in increased activity of CREB1 protein] (PMID 21813366)
- the compound inhibits the reaction [bisphenol A promotes the reaction [FOS protein binds to GPER1 promoter]] (PMID 23274518)
- the compound inhibits the reaction [bisphenol A results in increased expression of GPER1 mRNA] (PMID 23274518)
- the compound inhibits the reaction [bisphenol A results in increased expression of GPER1 protein] (PMID 23274518)
- lonidamine inhibits the reaction [[myelin oligodendrocyte glycoprotein (35-55) co-treated with Freund's Adjuvant co-treated with the compound co-treated with betadex] results in increased expression of GSDMD protein] (PMID 36577999)
- [myelin oligodendrocyte glycoprotein (35-55) co-treated with Freund's Adjuvant co-treated with the compound co-treated with betadex] results in increased expression of GSDMD protein (PMID 36577999)
- the compound affects the reaction [IER3 protein affects the reaction [Isoproterenol results in increased abundance of Cyclic AMP]] (PMID 20713914)
- the compound affects the reaction [IER3 protein affects the susceptibility to Isoproterenol] (PMID 20713914)
- the compound inhibits the reaction [IGF2 protein results in increased import of Calcium] (PMID 2442157)
- lonidamine inhibits the reaction [[myelin oligodendrocyte glycoprotein (35-55) co-treated with Freund's Adjuvant co-treated with the compound co-treated with betadex] results in increased expression of IL18 protein] (PMID 36577999)
- [myelin oligodendrocyte glycoprotein (35-55) co-treated with Freund's Adjuvant co-treated with the compound co-treated with betadex] results in increased expression of IL18 protein (PMID 36577999)
- the compound inhibits the reaction [Isoproterenol results in increased secretion of IL18 protein] (PMID 15178407)
- lonidamine inhibits the reaction [[myelin oligodendrocyte glycoprotein (35-55) co-treated with Freund's Adjuvant co-treated with the compound co-treated with betadex] results in increased expression of IL1B protein] (PMID 36577999)
- [myelin oligodendrocyte glycoprotein (35-55) co-treated with Freund's Adjuvant co-treated with the compound co-treated with betadex] results in increased expression of IL1B protein (PMID 36577999)
- the compound inhibits the reaction [arachidonyl-2-chloroethylamide results in increased expression of IL6 mRNA] (PMID 29033935)
- the compound promotes the reaction [Lipopolysaccharides results in increased expression of IL6 protein] (PMID 21255617)
- [the compound co-treated with FR900359] promotes the reaction [Glucose results in increased secretion of INS1 protein] (PMID 37217659)
- [the compound co-treated with Glucose] results in increased secretion of INS1 protein (PMID 37217659)
- the compound inhibits the reaction [arachidonyl-2-chloroethylamide results in increased phosphorylation of MAPK1 protein] (PMID 29033935)
- the compound inhibits the reaction [Phenylephrine results in increased phosphorylation of MAPK1 protein] (PMID 10660688)
- the compound inhibits the reaction [TAS2R105 protein affects the reaction [Cycloheximide results in increased phosphorylation of MAPK1 protein]] (PMID 15087236)
- the compound inhibits the reaction [arachidonyl-2-chloroethylamide results in increased phosphorylation of MAPK3 protein] (PMID 29033935)
- the compound inhibits the reaction [Phenylephrine results in increased phosphorylation of MAPK3 protein] (PMID 10660688)
- the compound inhibits the reaction [TAS2R105 protein affects the reaction [Cycloheximide results in increased phosphorylation of MAPK3 protein]] (PMID 15087236)
- the compound inhibits the reaction [arachidonyl-2-chloroethylamide results in increased activity of MPO protein] (PMID 32033504)
- [the compound co-treated with Dithiothreitol] inhibits the reaction [Aspirin inhibits the reaction [Lipopolysaccharides promotes the reaction [[RELA protein co-treated with NFKB1 protein] binds to TNF promoter]]] (PMID 9281604)
- the compound inhibits the reaction [arachidonyl-2-chloroethylamide results in increased expression of NOS2 mRNA] (PMID 29033935)
- the compound inhibits the reaction [arachidonyl-2-chloroethylamide results in increased expression of NOS2 protein] (PMID 29033935)
- lonidamine inhibits the reaction [[myelin oligodendrocyte glycoprotein (35-55) co-treated with Freund's Adjuvant co-treated with the compound co-treated with betadex] inhibits the reaction [PYCARD protein binds to PYCARD protein]] (PMID 36577999)
- [myelin oligodendrocyte glycoprotein (35-55) co-treated with Freund's Adjuvant co-treated with the compound co-treated with betadex] inhibits the reaction [PYCARD protein binds to PYCARD protein] (PMID 36577999)
- the compound inhibits the reaction [bisphenol A results in increased phosphorylation of and results in increased activity of RB1 protein] (PMID 21813366)
- the compound inhibits the reaction [arachidonyl-2-chloroethylamide affects the localization of RELA protein] (PMID 29033935)
- the compound inhibits the reaction [arachidonyl-2-chloroethylamide results in increased activity of RHOA protein] (PMID 29033935)
- the compound inhibits the reaction [HU 211 results in increased phosphorylation of SRC protein] (PMID 16046413)
- the compound inhibits the reaction [HU 211 results in increased phosphorylation of STAT3 protein] (PMID 16046413)
- the compound inhibits the reaction [TAS2R105 protein affects the reaction [Cycloheximide results in decreased abundance of Cyclic AMP]] (PMID 15087236)
- [the compound co-treated with Dithiothreitol] inhibits the reaction [Aspirin inhibits the reaction [Lipopolysaccharides results in increased expression of TNF mRNA]] (PMID 9281604)
- the compound inhibits the reaction [arachidonyl-2-chloroethylamide results in increased expression of TNF mRNA] (PMID 29033935)
- the compound inhibits the reaction [arachidonyl-2-chloroethylamide results in increased expression of TNF protein] (PMID 29033935)
- the compound promotes the reaction [Lipopolysaccharides results in increased expression of TNF protein] (PMID 21255617)

Effects on cell and tissue processes:
- the compound inhibits the reaction [3-(2-hydroxy-4-(1,1-dimethylheptyl)phenyl)-4-(3-hydroxypropyl)cyclohexanol inhibits the reaction [Colforsin results in increased activation of adenylate cyclase activity]], in HEK293 Cells (PMID 27194477)
- the compound inhibits the reaction [3-(2-hydroxy-4-(1,1-dimethylheptyl)phenyl)-4-(3-hydroxypropyl)cyclohexanol inhibits the reaction [[Colforsin results in increased activation of adenylate cyclase activity] which results in increased abundance of Cyclic AMP]], in HEK293 Cells (PMID 27194477)
- the compound inhibits the reaction [3-(2-hydroxy-4-(1,1-dimethylheptyl)phenyl)-4-(3-hydroxypropyl)cyclohexanol results in increased adenylate cyclase-inhibiting G protein-coupled acetylcholine receptor signaling pathway], in HEK293 Cells (PMID 27194477)
- the compound inhibits the reaction [3-(1,1-dimethyl-heptyl)-1-hydroxy-9-methoxy-benzo(c)chromen-6-one inhibits the reaction [[[CNR2 protein affects the susceptibility to Colforsin] which affects cAMP metabolic process] which results in increased abundance of Cyclic AMP]], in HEK293 Cells (PMID 30504240)
- the compound inhibits the reaction [3-(2-hydroxy-4-(1,1-dimethylheptyl)phenyl)-4-(3-hydroxypropyl)cyclohexanol inhibits the reaction [[[CNR2 protein affects the susceptibility to Colforsin] which affects cAMP metabolic process] which results in increased abundance of Cyclic AMP]], in HEK293 Cells (PMID 30504240)
- the compound inhibits the reaction [arachidonyl-2-chloroethylamide results in increased cell chemotaxis], in Neutrophils (PMID 32033504)
- the compound inhibits the reaction [Dronabinol results in increased cell death], in Macrophages, Cell Line (PMID 24184660)
- [myelin oligodendrocyte glycoprotein (35-55) co-treated with the compound co-treated with Freund's Adjuvant] results in decreased central nervous system myelination, in Spinal Cord (PMID 38823456)
- Quercetin inhibits the reaction [[myelin oligodendrocyte glycoprotein (35-55) co-treated with the compound co-treated with Freund's Adjuvant] results in decreased central nervous system myelination], in Spinal Cord (PMID 38823456)
- lonidamine inhibits the reaction [[myelin oligodendrocyte glycoprotein (35-55) co-treated with Freund's Adjuvant co-treated with the compound co-treated with betadex] results in increased leukocyte migration involved in immune response], in Spinal Cord (PMID 36577999)
- lonidamine inhibits the reaction [[myelin oligodendrocyte glycoprotein (35-55) co-treated with Freund's Adjuvant co-treated with the compound co-treated with betadex] results in increased leukocyte migration involved in immune response], in Brain (PMID 36577999)
- [myelin oligodendrocyte glycoprotein (35-55) co-treated with Freund's Adjuvant co-treated with the compound co-treated with betadex] results in increased leukocyte migration involved in immune response, in Spinal Cord (PMID 36577999)
- [myelin oligodendrocyte glycoprotein (35-55) co-treated with Freund's Adjuvant co-treated with the compound co-treated with betadex] results in increased leukocyte migration involved in immune response, in Brain (PMID 36577999)
- lonidamine inhibits the reaction [[myelin oligodendrocyte glycoprotein (35-55) co-treated with Freund's Adjuvant co-treated with the compound co-treated with betadex] results in increased leukocyte migration involved in inflammatory response], in Spinal Cord (PMID 36577999)
- [myelin oligodendrocyte glycoprotein (35-55) co-treated with Freund's Adjuvant co-treated with the compound co-treated with betadex] results in increased leukocyte migration involved in inflammatory response, in Spinal Cord (PMID 36577999)
- lonidamine inhibits the reaction [[myelin oligodendrocyte glycoprotein (35-55) co-treated with Freund's Adjuvant co-treated with the compound co-treated with betadex] results in decreased myelination], in Spinal Cord, Neurons (PMID 36577999)
- [myelin oligodendrocyte glycoprotein (35-55) co-treated with Freund's Adjuvant co-treated with the compound co-treated with betadex] results in decreased myelination, in Spinal Cord, Neurons (PMID 36577999)
- [myelin oligodendrocyte glycoprotein (35-55) co-treated with the compound co-treated with Freund's Adjuvant] results in increased positive regulation of inflammatory response, in Spinal Cord (PMID 38823456)
- Quercetin inhibits the reaction [[myelin oligodendrocyte glycoprotein (35-55) co-treated with the compound co-treated with Freund's Adjuvant] results in increased positive regulation of inflammatory response], in Spinal Cord (PMID 38823456)
- the compound results in increased positive regulation of iron ion import across plasma membrane, in HEK293 Cells (PMID 27681840)
- [myelin oligodendrocyte glycoprotein (35-55) co-treated with the compound co-treated with Freund's Adjuvant] results in increased positive regulation of monocyte extravasation, in Central Nervous System, Monocytes (PMID 38823456)
- Quercetin inhibits the reaction [[myelin oligodendrocyte glycoprotein (35-55) co-treated with the compound co-treated with Freund's Adjuvant] results in increased positive regulation of monocyte extravasation], in Central Nervous System, Monocytes (PMID 38823456)
- [myelin oligodendrocyte glycoprotein (35-55) co-treated with the compound co-treated with Freund's Adjuvant] results in increased positive regulation of T-helper 1 cell activation, in Spleen (PMID 38823456)
- Quercetin inhibits the reaction [[myelin oligodendrocyte glycoprotein (35-55) co-treated with the compound co-treated with Freund's Adjuvant] results in increased positive regulation of T-helper 1 cell activation], in Spleen (PMID 38823456)
- the compound inhibits the reaction [[arachidonyl-2-chloroethylamide affects reactive oxygen species metabolic process] which results in increased abundance of Reactive Oxygen Species], in Neutrophils (PMID 32033504)
- the compound inhibits the reaction [Morphine affects regulation of ERK1 and ERK2 cascade], in Nervous System, Cell Line (PMID 22454534)

Compound: Pertussis Toxin (MeSH D037342)
